Organism: Homo sapiens

Subunits:
Cyclin-T1 (CCNT1, UniProt O60563). Regulatory subunit of the cyclin-dependent kinase pair (CDK9/cyclin-T1) complex, also called positive transcription elongation factor B (P-TEFb), which is proposed to facilitate the transition from abortive to productive elongation by phosphorylating the CTD (carboxy-terminal domain) of the large subunit of RNA polymerase II (RNA Pol II). In case of HIV or SIV infections, binds to the transactivation domain of the viral nuclear transcriptional activator, Tat, thereby increasing Tat's affinity for the transactivating response RNA element (TAR RNA). Serves as an essential cofactor for Tat, by promoting RNA Pol II activation, allowing transcription of viral genes.
Cell division protein kinase 9 (CDK9, UniProt P50750), EC 2.7.11.22; 2.7.11.23. Member of the cyclin-dependent kinase pair (CDK9/cyclin- T) complex, also called positive transcription elongation factor b (P-TEFb), which facilitates the transition from abortive to production elongation by phosphorylating the CTD (C-terminal domain) of the large subunit of RNA polymerase II (RNAP II), SUPT5H and RDBP. The CDK9/cyclin-K complex has also a kinase activity toward CTD of RNAP II and can substitute for P-TEFb in vitro
Granulins (GRN, UniProt P28799). Granulins have possible cytokine-like activity. They may play a role in inflammation, wound repair, and tissue remodeling.

Enzyme or complex: Heterotrimeric complex (CCNT1, CDK9, GRN)